eupatorin
Type: natural product

Targets:
1. CYP1A1 [CYP1A1] (inhibitor, inhibition; pKi 6.7; human; PMID 21482471)
2. CYP1B1 [CYP1B1] (inhibitor, inhibition; pKi 7.5; human; PMID 21482471)
3. fms related receptor tyrosine kinase 3 [FLT3] (inhibitor, inhibition; pIC50 6.0; human; PMID 33393294)
4. kinase insert domain receptor [KDR] (inhibitor, inhibition; pKi 6.1; human)